Reaction: (6R)-10-formyltetrahydrofolate + UDP-4-amino-4-deoxy-beta-L-arabinose = (6S)-5,6,7,8-tetrahydrofolate + Uridine 5''-diphospho-{beta}-4-deoxy-4-formamido-L-arabinose
Mass and charge balanced.
Compounds:
- (6R)-10-formyltetrahydrofolate (MNXM1102376; chebi:195366), C20H21N7O7, charge -2, SMILES NC1=NC2=C(N[C@@H](CN(C=O)C3=CC=C(C(=O)N[C@@H](CCC(=O)[O-])C(=O)[O-])C=C3)CN2)C(=O)N1
- UDP-4-amino-4-deoxy-beta-L-arabinose (MNXM1786; chebi:58708), C14H22N3O15P2, charge -1, SMILES [NH3+][C@H]1CO[C@H](OP(=O)([O-])OP(=O)([O-])OC[C@H]2O[C@@H](N3C=CC(=O)NC3=O)[C@H](O)[C@@H]2O)[C@H](O)[C@H]1O
- (6S)-5,6,7,8-tetrahydrofolate (MNXM1103936; chebi:57453), C19H21N7O6, charge -2, SMILES NC1=NC2=C(N[C@@H](CNC3=CC=C(C(=O)N[C@@H](CCC(=O)[O-])C(=O)[O-])C=C3)CN2)C(=O)N1
- Uridine 5''-diphospho-{beta}-4-deoxy-4-formamido-L-arabinose (MNXM728268; biggM:udpLa4fn), C15H22N3O16P2, charge -1, SMILES [NH3+]C1(C=O)COC(OP(=O)([O-])OP(=O)([O-])OCC2OC(N3C=CC(=O)NC3=O)C(O)C2O)C(O)C1O

The same reaction in each source database:
- BiGG: H+ + 5,6,7,8-Tetrahydrofolate + Uridine 5''-diphospho-{beta}-4-deoxy-4-formamido-L-arabinose = 10-Formyltetrahydrofolate + Uridine 5''-diphospho-{beta}-4-deoxy-4-amino-L-arabinose

Names: UDP-L-Ara4N formyltransferase; UDP-4-amino-4-deoxy-L-arabinose formyltransferase
EC numbers: 2.1.2.13 (UDP-4-amino-4-deoxy-L-arabinose formyltransferase)
Source identifiers: BiGG ULA4NFT
MetaNetX MNXR146706
